Relations of Homo sapiens LAMC3 in Comparative Toxicogenomics Database, through Pathway Commons
This database curates links between chemicals and genes. Its gene-to-gene pairs are inferred by rule, often only because both genes are linked to the same chemical, so the cited papers may not show a direct effect.

LAMC3 has its expression controlled by NOG [PMID 27188386].
LAMC3 is affected by (+)-catechin [PMID 24763279]; 2,2',4,4'-Tetrabromodiphenyl ether [PMID 31675489]; 2,4,6-tribromophenol [PMID 31675489]; 2,4-dibromophenyl 2,4,6-tribromophenyl ether [PMID 31675489]; 2-palmitoylglycerol [PMID 37199045]; 3,3',5,5'-tetrabromobisphenol A [PMID 31675489]; 4,4'-sulfonyldiphenol [PMID 31601247]; 9-cis-retinoic acid [PMID 15982314]; Aflatoxin B2 alpha [PMID 30157460]; CGP 52608 [PMID 28238834]; Copper [PMID 30911355]; N(alpha)-methyl-L-tryptophan [PMID 31054353]; aflatoxin B1 [PMID 30157460]; all-trans-4-oxoretinoic acid [PMID 15982314]; all-trans-retinoic acid [PMID 15982314]; benzo[a]pyrene [PMID 27901495, 30157460]; benzo[e]pyrene [PMID 30157460]; bisphenol A [PMID 31601247, 31675489]; chelator [PMID 30911355]; cisplatin [PMID 27392435]; decabromodiphenyl ether [PMID 31675489]; dorsomorphin [PMID 27188386]; entinostat [PMID 26272509, 27188386]; fulvestrant [PMID 31601247]; isotretinoin [PMID 15982314].
LAMC3 is affected by lead(0) [PMID 19921347]; methapyrilene [PMID 30157460]; paracetamol [PMID 22230336]; sodium arsenite [PMID 28589171]; tris(2-butoxyethyl) phosphate [PMID 29024780]; valproic acid [PMID 25979313, 29154799].
LAMC3 is in a complex with RORA.